CDH19 (cadherin 19, type 2)
Signalling relations curated in SPIKE. Organism: Homo sapiens.

Interacts with: CDH6 (IP) [PMID 16189514]